ferulate and sinapate biosynthesis (MetaCyc pathway)

7 reactions in ModelSEED biochemistry, ordered through shared intermediates.

1. H2O + NAD + Ferulaldehyde <=> NADH + 2 H+ + Ferulate
  Coniferyl aldehyde:NAD oxidoreductase, rxn03970; EC 1.2.1.68; dG'0 -7.0 +/- 0.5 kcal/mol (eQuilibrator)
2. H2O + NADP + Ferulaldehyde <=> NADPH + 2 H+ + Ferulate
  Coniferyl aldehyde:NADP oxidoreductase, rxn03971; EC 1.2.1.68; dG'0 -7.0 +/- 0.5 kcal/mol (eQuilibrator)
3. NADPH + O2 + H+ + Ferulaldehyde => H2O + NADP + 5-Hydroxyconiferaldehyde
  R06572, rxn04426; EC 1.14.13.-
4. S-Adenosyl-L-methionine + 5-Hydroxyconiferaldehyde <=> S-Adenosyl-homocysteine + H+ + Sinapaldehyde
  S-adenosyl-L-methionine:3,4-dihydroxy-trans-cinnamate 3-O-methyltransferase, rxn04430; EC 2.1.1.68
5. H2O + NADP + Sinapaldehyde => NADPH + 2 H+ + Sinapate
  sinapoyl aldehyde:NADP oxidoreductase, rxn05143; EC 1.2.1.68; dG'0 -8.5 +/- 0.6 kcal/mol (eQuilibrator)
6. H2O + Ferulaldehyde + NAD-P-OR-NOP <=> 2 H+ + Ferulate + NADH-P-OR-NOP
  coniferyl-aldehyde dehydrogenase, rxn22875; EC 1.2.1.68
7. O2 + Ferulaldehyde + Reduced flavin <=> H2O + H+ + 5-Hydroxyconiferaldehyde + Flavin
  unnamed reaction, rxn45793

Classes: Cinnamate Biosynthesis; Phenylpropanoid Derivative Biosynthesis; Secondary Metabolite Biosynthesis